MNXR106740: Cysteine racemase

Reaction: D-cysteine (MNXM2112) = L-cysteine (MNXM738068)
Mass and charge balanced.
Compounds:
- D-cysteine (MNXM2112; chebi:35236), C3H7NO2S, charge 0, SMILES [NH3+][C@H](CS)C(=O)[O-]
- L-cysteine (MNXM738068; chebi:35235), C3H7NO2S, charge 0, SMILES [NH3+][C@@H](CS)C(=O)[O-]
EC numbers: 5.1.1.10 (amino-acid racemase)

The same reaction in each source database:
- BiGG DLCYSR (Cysteine racemase): D-Cysteine = L-Cysteine
- KEGG R00903 (cysteine racemase): L-Cysteine <=> D-Cysteine
- MetaCyc RXN-23259: L-cysteine <=> D-cysteine
- Rhea 59272: L-cysteine = D-cysteine
- ModelSEED rxn00652 (2-Amino-3-mercaptopropionic acid racemase; 2-Amino-3-mercaptopropionic acid racemase;; L-2-Amino-3-mercaptopropionic acid racemase; R00903; cysteine racemase): L-Cysteine = D-Cysteine
- ModelSEED rxn31853 (2-Amino-3-mercaptopropionic acid racemase;; 2-Amino-3-mercaptopropionic acid racemase; L-2-Amino-3-mercaptopropionic acid racemase; cysteine racemase; rxn609_r): L-Cysteine = D-Cysteine
- ModelSEED rxn31854 (2-Amino-3-mercaptopropionic acid racemase;; 2-Amino-3-mercaptopropionic acid racemase; L-2-Amino-3-mercaptopropionic acid racemase; cysteine racemase; rxn609_p): L-Cysteine = D-Cysteine
- ModelSEED rxn31855 (2-Amino-3-mercaptopropionic acid racemase;; 2-Amino-3-mercaptopropionic acid racemase; L-2-Amino-3-mercaptopropionic acid racemase; cysteine racemase; rxn609_m): L-Cysteine = D-Cysteine
